Possible Homo sapiens genes, matched automatically to the figure's text: WNT5B, CNBP, TCOF1, SMARCA5, EGR1, NDRG1

Caption: CNBP regulatory genetic relationships were obtained using Biotapestry software from data achieved in this work (*) as well as previous data from our group and others , . Blue lines indicate upstream while red lines indicate downstream CNBP genetic relationships. Black lines indicate other genetic relationships relevant to the CNBP pathway. Arrows indicate positive regulation while break lines indicate negative regulation.
Paper: Beyond the Binding Site: In Vivo Identification of tbx2, smarca5 and wnt5b as Molecular Targets of CNBP during Embryonic Development. Pablo Armas, et al. PLoS One. 2013;8(5):e63234. PMC3646763, Figure 7
Pathway figure: Beyond the Binding Site: In Vivo Identification of tbx2, smarca5 and wnt5b as Molecular Targets of CNBP during Embryonic Development
